Organism: Bos taurus
Type: enzyme
General function: Involved in acyl-CoA binding
Specific function: Binds medium- and long-chain acyl-CoA esters with very high affinity and may function as an intracellular carrier of acyl-CoA esters. It is also able to displace diazepam from the benzodiazepine (BZD) recognition site located on the GABA type A receptor. It is therefore possible that this protein also acts as a neuropeptide to modulate the action of the GABA receptor.

## Associated metabolites
Gamma-Aminobutyric acid

Protein: Acyl-CoA-binding protein (gene DBI, UniProt P07107, BMDBP02179)